Molecular mechanisms of trypsin- and GST-induced degradation of MBFD. The molecular degradation pathway of MBFD by (A and B) trypsin and (C–E) GST based on the results of multiple techniques
High-efficiency enzymatic biodegradation of polypropylene-based melt-blown fabric debris†. Xiu Huang, et al. Chem Sci. 2025 Jun 30;16(33). PMC12284594, F4

Potential molecular mechanisms of trypsin- and GST-induced degradation of MBFD. The molecular degradation pathway of MBFD by (A and B) trypsin and (C–E) GST based on the results of multiple techniques
